# (Gal)1 (GalNAc)1 (Glc-ol)1 (Neu5Ac)1 (P)1
KEGG glycan G05596

[Properties]
Mass: 918.7
Composition: (Gal)1 (GalNAc)1 (Glc-ol)1 (Neu5Ac)1 (P)1
